EC 6.4.1.3: propionyl-CoA carboxylase (BRENDA) (part 2 of 3)
Reaction: ATP + propanoyl-CoA + HCO3- + H+ = ADP + phosphate + (S)-methylmalonyl-CoA

Protein in Myxococcus xanthus: wild type form. The dcm-1 mutant is deficient in propanoyl-CoA carboxylase [Kimura 1997]; maximum activity after 40 h of development [Kimura 1998]
Natural substrates and products in Myxococcus xanthus: required for development of Myxococcus xanthus. The dcm-1 mutant, which is deficient in propanoyl-CoA carboxylase is unable to form fruiting bodies and spores [Kimura 1997]; ATP + propanoyl-CoA + HCO3- -> ADP + phosphate + (S)-methylmalonyl-CoA (key enzyme in catabolic pathways for long-chain fatty acids, polyketides and branched chain amino acids) [Kimura 1998]
Substrates and products in Myxococcus xanthus: ATP + propanoyl-CoA + HCO3- -> ADP + phosphate + methylmalonyl-CoA [Kimura 1997]; ATP + acetyl-CoA + HCO3- -> ADP + phosphate + malonyl-CoA (EC 6.4.1.2 activity) [Kimura 1998]; ATP + butyryl-CoA + HCO3- -> ADP + phosphate + ? [Kimura 1998]; ATP + propanoyl-CoA + HCO3- -> ADP + phosphate + (S)-methylmalonyl-CoA [Kimura 1998]; ATP + succinyl-CoA + HCO3- -> ADP + phosphate + ? [Kimura 1998]; methylmalonyl-CoA, malonyl-CoA, isobutyryl-CoA, and isovaleryl-CoA are not metabolized [Kimura 1998]
Cofactors in Myxococcus xanthus: biotin (bound to alpha-subunit of the enzyme) [Kimura 1998]
Metals and ions in Myxococcus xanthus: Mg2+ (required for the formation of an Mg-ATP complex, highest activity between 1.5-2.0 mM (at 1.0-1.3 mM ATP)) [Kimura 1998]
Inhibitors (-) in Myxococcus xanthus: CaCl2 [Kimura 1998]; CsCl [Kimura 1998]; CuCl2 [Kimura 1998]; FeSO4 [Kimura 1998]; KCl [Kimura 1998]; L-alanine [Kimura 1998]; L-phenylalanine [Kimura 1998]; L-serine [Kimura 1998]; L-tryptophan (strong inhibitor) [Kimura 1998]; L-tyrosine [Kimura 1998]; L-valine [Kimura 1998]; LiCl [Kimura 1998]; NaCl [Kimura 1998]; RbCl [Kimura 1998]; ZnCl2 [Kimura 1998]
KM in Myxococcus xanthus: 0.032 mM for propionyl-CoA (pH 7.2, 30°C) [Kimura 1998]; 0.036 mM for ATP (pH 7.2, 30°C) [Kimura 1998]; 0.22 mM for butyryl-CoA (pH 7.2, 30°C) [Kimura 1998]; 0.25 mM for acetyl-CoA (pH 7.2, 30°C) [Kimura 1998]; 1.01 mM for succinyl-CoA (pH 7.2, 30°C) [Kimura 1998]; 1.13 mM for HCO3- (pH 7.2, 30°C) [Kimura 1998]
Specific activity in Myxococcus xanthus: 14.13 µmol/min/mg (purified enzyme, pH 7.2, 30°C) [Kimura 1998]
Subunits in Myxococcus xanthus: multimer (6 * 56000 + 6 * 53000, SDS-PAGE, composed of biotin carboxylase (alpha-subunit) and carboxyltransferase (beta-subunit)) [Kimura 1998]
Molecular weight in Myxococcus xanthus: 53000 Da (6 * 56000 + 6 * 53000, SDS-PAGE, composed of biotin carboxylase (alpha-subunit) and carboxyltransferase (beta-subunit)) [Kimura 1998]; 56000 Da (6 * 56000 + 6 * 53000, SDS-PAGE, composed of biotin carboxylase (alpha-subunit) and carboxyltransferase (beta-subunit)) [Kimura 1998]; 605000-615000 Da (gel filtration) [Kimura 1998]
pH optimum in Myxococcus xanthus: 7-7.5 [Kimura 1998]
Temperature optimum in Myxococcus xanthus: 25-30 °C [Kimura 1998]
Stability in Myxococcus xanthus: crude enzyme is relatively unstable [Kimura 1998]
Storage in Myxococcus xanthus: 4°C, 20 mM phosphate buffer, pH 7.0, 2-4 weeks, no loss of activity [Kimura 1998]

Protein in Acidianus brierleyi: organism grows autotrophically [Ishii 1997]; DFR85_05885 (Q877I4), DFR85_05880 (Q877I3), DFR85_05890 (Q877I5) (Q877I4: biotin carboxyl carrier protein of acetyl-CoA carboxylase, Q877I3: carboxyltransferase subunit of acetyl-CoA carboxylase, Q877I5: biotin carboxylase subunit of acetyl-CoA carboxylase) [Chuakrut 2003]
Natural substrates and products in Acidianus brierleyi: ATP + propanoyl-CoA + HCO3- -> ? (key enzyme of the 3-hydroxypropanoate cycle) [Ishii 1997]
Substrates and products in Acidianus brierleyi: ATP + propanoyl-CoA + HCO3- -> ADP + phosphate + methylmalonyl-CoA [Ishii 1997]; ATP + acetyl-CoA + HCO3- -> ? (n-butyryl-CoA (0.5 mM) is carboxylated at 4.6% compared to carboxylation of acetyl-CoA or propionyl-CoA) [Chuakrut 2003]; ATP + propanoyl-CoA + HCO3- -> ADP + phosphate + (S)-methylmalonyl-CoA (the bifunctional enzyme also catalyzes the carboxylation of acetyl-CoA. Vmax/Km for carboxylation of propanoyl-CoA is 1.6fold higher than Vmax/Km for carboxylation of acetyl-CoA. Quite specific for ATP. No activity with ADP, AMP, GTP, CTP, UTP, or dTTP (0.2 mM)) [Chuakrut 2003]; neither succinyl-CoA, palmitoyl-CoA, acetate (plus 0.5 mM CoASH), propionate (plus 0.5 mM CoASH), nor pyruvate is carboxylated by the enzyme [Chuakrut 2003]
Metals and ions in Acidianus brierleyi: Co2+ (26% of the maximum activity is observed when Co2+(10 to 15 mM) is used as a divalent cation) [Chuakrut 2003]; Mg2+ (maximum acetyl-CoA carboxylase activity is obtained at 4.0 mM) [Chuakrut 2003]; Mn2+ (1.0 mM Mn2+ gives 82% of the maximum activity obtained with the Mg2+ ion) [Chuakrut 2003]
Activators (+) in Acidianus brierleyi: biotin (biotin-dependent enzyme) [Chuakrut 2003]; palmitoyl-CoA (slight stimulative effect on acetyl-CoA carboxylase (116%) and propionyl-CoA carboxylase (135%)) [Chuakrut 2003]
Inhibitors (-) in Acidianus brierleyi: ATP (above 2.0 mM) [Chuakrut 2003]; citrate (3 mM, more than 50% inhibition) [Chuakrut 2003]; CoA (1 mM, 60% inhibition of propionyl-CoA carboxylase) [Chuakrut 2003]; DTT (5-10 mM, 12% inhibition) [Chuakrut 2003]; K+ [Chuakrut 2003]; malonyl-CoA (0.5 mM, 60% inhibition of propionyl-CoA carboxylase) [Chuakrut 2003]; methylmalonyl-CoA (0.5 mM, 60% inhibition of propionyl-CoA carboxylase) [Chuakrut 2003]; Mg2+ (above 4.0 mM) [Chuakrut 2003]; Mn2+ (above 2.0 mM) [Chuakrut 2003]; Na+ [Chuakrut 2003]; succinyl-CoA (0.5 mM, 57% inhibition of propionyl-CoA carboxylase) [Chuakrut 2003]; sulfate (25 mM, more than 50% inhibition) [Chuakrut 2003]
KM in Acidianus brierleyi: 0.1 mM for propanoyl-CoA (pH 7.5, 70°C) [Chuakrut 2003]
Specific activity in Acidianus brierleyi: 11.9 µmol/min/mg (pH 7.5, 70°C, propionyl-CoA carboxylase activity) [Chuakrut 2003]
Subunits in Acidianus brierleyi: dodecamer (4 * 62000 + 4 * 59000 + 4 * 20000, SDS-PAGE) [Chuakrut 2003]
Molecular weight in Acidianus brierleyi: 20000 Da (4 * 62000 + 4 * 59000 + 4 * 20000, SDS-PAGE) [Chuakrut 2003]; 59000 Da (4 * 62000 + 4 * 59000 + 4 * 20000, SDS-PAGE) [Chuakrut 2003]; 62000 Da (4 * 62000 + 4 * 59000 + 4 * 20000, SDS-PAGE) [Chuakrut 2003]; 540000 Da [Chuakrut 2003]
pH optimum in Acidianus brierleyi: 6.4-6.9 (at 70°C) [Chuakrut 2003]; 7.5 (assay at) [Chuakrut 2003]
Temperature optimum in Acidianus brierleyi: 65 °C [Chuakrut 2003]; 70 °C (assay at) [Chuakrut 2003]
Temperature range in Acidianus brierleyi: 50-75 °C (50°C: about 60% of maximal activity, 75°C: about 60% of maximal activity) [Chuakrut 2003]
Thermal stability in Acidianus brierleyi: 50 °C (2 h, 40% loss of activity) [Chuakrut 2003]; 60 °C (30 min, 50% loss of activity) [Chuakrut 2003]; 70 °C (30 min, 90% loss of activity) [Chuakrut 2003]; 80 °C (30 min, 95% loss of activity) [Chuakrut 2003]; 90 °C (10 min, complete loss of activity) [Chuakrut 2003]

Protein in Leptospira interrogans: studied in [Peng 2012]
Substrates and products in Leptospira interrogans: ATP + acetyl-CoA + HCO3- -> ADP + phosphate + malonyl-CoA [Peng 2012]; ATP + propionyl-CoA + HCO3- -> ADP + phosphate + (S)-methylmalonyl-CoA (preferred substrate) [Peng 2012]
KM in Leptospira interrogans: 0.1-1 mM for propionyl-CoA (pH 8, 30°C, wild-type) [Peng 2012]; 0.24 mM for propionyl-CoA (pH 8, 30°C, mutant A431C) [Peng 2012]; 1.3 mM for propionyl-CoA (pH 8, 30°C, mutant A431I) [Peng 2012]; 4.6 mM for acetyl-CoA (pH 8, 30°C, wild-type) [Peng 2012]; 4.8 mM for acetyl-CoA (pH 8, 30°C, mutant A431C) [Peng 2012]; 5 mM for acetyl-CoA (pH 8, 30°C, mutant A431I) [Peng 2012]
kcat in Leptospira interrogans: 0.47 s-1 for propionyl-CoA (pH 8, 30°C, mutant A431I) [Peng 2012]; 0.66 s-1 for acetyl-CoA (pH 8, 30°C, wild-type) [Peng 2012]; 1.4 s-1 for acetyl-CoA (pH 8, 30°C, mutant A431I) [Peng 2012]; 1.46 s-1 for propionyl-CoA (pH 8, 30°C, mutant A431C) [Peng 2012]; 2.86 s-1 for propionyl-CoA (pH 8, 30°C, wild-type) [Peng 2012]; 4 s-1 for acetyl-CoA (pH 8, 30°C, mutant A431C) [Peng 2012]
kcat/KM in Leptospira interrogans: 0.144 mM-1 s-1 for acetyl-CoA (pH 8, 30°C, wild-type) [Peng 2012]; 0.274 mM-1 s-1 for acetyl-CoA (pH 8, 30°C, mutant A431I) [Peng 2012]; 0.367 mM-1 s-1 for propionyl-CoA (pH 8, 30°C, mutant A431I) [Peng 2012]; 0.826 mM-1 s-1 for acetyl-CoA (pH 8, 30°C, mutant A431C) [Peng 2012]; 6.09 mM-1 s-1 for propionyl-CoA (pH 8, 30°C, mutant A431C) [Peng 2012]; 26 mM-1 s-1 for propionyl-CoA (pH 8, 30°C, wild-type) [Peng 2012]
Variants in Leptospira interrogans: A431C (kcat (propionyl-CoA) decreased compared to wild-type, Km (propionyl-CoA) increased compared to wild-type. kcat (acetyl-CoA) increased compared to wild-type, Km (propionyl-CoA) similar to wild-type) [Peng 2012]; A431D (mutant enzyme shows no activity) [Peng 2012]; A431I (kcat (propionyl-CoA) decreased compared to wild-type, Km (propionyl-CoA) increased compared to wild-type. kcat (acetyl-CoA) increased compared to wild-type, Km (propionyl-CoA) similar to wild-type) [Peng 2012]; A431L (mutant enzyme shows no activity) [Peng 2012]; Y430H/A431I (mutant enzyme shows no activity) [Peng 2012]
Molecular weight in Leptospira interrogans: 669000 Da (alpha4beta4 quaternary structure) [Peng 2012]
pH optimum in Leptospira interrogans: 8 (assay at) [Peng 2012]
Temperature optimum in Leptospira interrogans: 30 °C (assay at) [Peng 2012]
Cloning in Leptospira interrogans: expressed in Escherichia coli as a His-tagged fusion protein [Peng 2012]
Purification in Leptospira interrogans: using Ni-NTA chromatography [Peng 2012]
Names used in Leptospira interrogans: LA_2736-LA_2735 [Peng 2012]; PCC [Peng 2012]; pccBC [Peng 2012]; Propionyl-CoA carboxylase [Peng 2012]

Protein in Metallosphaera sedula: studied in [Hugler 2003, Menendez 1999]
Natural substrates and products in Metallosphaera sedula: ATP + propanoyl-CoA + HCO3- -> ADP + phosphate + (S)-methylmalonyl-CoA (CO2 fixation during autotrophic growth, 3 -hydroxypropionate cycle) [Hugler 2003]; ATP + propanoyl-CoA + HCO3- -> ADP + phosphate + (S)-methylmalonyl-CoA (CO2 fixation during autotrophic growth, enzyme of the 3-hydroxypropionate cycle) [Menendez 1999]
Substrates and products in Metallosphaera sedula: ATP + acetyl-CoA + HCO3- -> ADP + phosphate + malonyl-CoA (EC 6.4.1.2 activity) [Hugler 2003]; ATP + propanoyl-CoA + HCO3- -> ADP + phosphate + (S)-methylmalonyl-CoA [Hugler 2003, Menendez 1999]; GTP + propanoyl-CoA + HCO3- -> GDP + phosphate + (S)-methylmalonyl-CoA (10% of the activity with ATP) [Hugler 2003]; UTP + propanoyl-CoA + HCO3- -> UDP + phosphate + (S)-methylmalonyl-CoA (40% of the activity with ATP) [Hugler 2003]
Cofactors in Metallosphaera sedula: biotin (bound to enzyme) [Hugler 2003, Menendez 1999]
Metals and ions in Metallosphaera sedula: Ca2+ (10% of the activity with Mg2+) [Hugler 2003]; Co2+ (40% of the activity with Mg2+) [Hugler 2003]; Mg2+ (required for the formation of Mg-ATP complex, optimum concentration 5 mM at 5 mM ATP) [Hugler 2003]; Mn2+ (10% of the activity with Mg2+) [Hugler 2003]; Mg2+ (required) [Menendez 1999]
Inhibitors (-) in Metallosphaera sedula: ADP (weak inhibition) [Hugler 2003]; CoA (activity on propanoyl-CoA is more strongly inhibited than activity of acetyl-CoA) [Hugler 2003]; malonyl-CoA (activity on propanoyl-CoA is more strongly inhibited than activity of acetyl-CoA) [Hugler 2003]; succinyl-CoA (activity on propanoyl-CoA is more strongly inhibited than activity of acetyl-CoA) [Hugler 2003]
KM in Metallosphaera sedula: 0.04 mM for ATP (pH 7.5, 65°C) [Hugler 2003]; 0.06 mM for acetyl-CoA (pH 7.5, 65°C) [Hugler 2003]; 0.07 mM for propanoyl-CoA (pH 7.5, 65°C) [Hugler 2003]; 0.3 mM for HCO3- (pH 7.5, 65°C) [Hugler 2003]
kcat in Metallosphaera sedula: 2-8 s-1 for propanoyl-CoA (pH 7.5, 65°C) [Hugler 2003]
Specific activity in Metallosphaera sedula: 3.3 µmol/min/mg (purified enzyme, pH 7.5, 65°C) [Hugler 2003]
Subunits in Metallosphaera sedula: dodecamer (alpha, beta, gamma, 4 * 57000 + 4 * 57000 + 4 * 18600, SDS-PAGE, biotin carboxylase (alpha subunit), carboxyl transferase (beta subunit) and biotin carrier protein (gamma subunit)) [Hugler 2003]
Molecular weight in Metallosphaera sedula: 18600 Da (alpha, beta, gamma, 4 * 57000 + 4 * 57000 + 4 * 18600, SDS-PAGE, biotin carboxylase (alpha subunit), carboxyl transferase (beta subunit) and biotin carrier protein (gamma subunit)) [Hugler 2003]; 57000 Da (alpha, beta, gamma, 4 * 57000 + 4 * 57000 + 4 * 18600, SDS-PAGE, biotin carboxylase (alpha subunit), carboxyl transferase (beta subunit) and biotin carrier protein (gamma subunit)) [Hugler 2003]; 560000 Da (gel filtration) [Hugler 2003]
pH optimum in Metallosphaera sedula: 7.5 [Hugler 2003]
pH range in Metallosphaera sedula: 6-8.5 [Hugler 2003]
Temperature optimum in Metallosphaera sedula: 75 °C [Hugler 2003]
Temperature range in Metallosphaera sedula: 40-85 °C [Hugler 2003]
Cloning in Metallosphaera sedula: expressed in Escherichia coli [Hugler 2003]
Names used in Metallosphaera sedula: acetyl-CoA/propionyl-CoA carboxylase (enzyme acts equally well on both substrates) [Hugler 2003]

Protein in Bos taurus: studied in [Lau 1979]; mid-lactation cow [Garrastazu 1991]
Substrates and products in Bos taurus: ATP + propanoyl-CoA + HCO3- -> ADP + phosphate + methylmalonyl-CoA [Lau 1979, Garrastazu 1991]
Cofactors in Bos taurus: biotin (biotin-containing enzyme) [Lau 1979]
KM in Bos taurus: 2.6 mM for propanoyl-CoA [Garrastazu 1991]; 7 mM for HCO3- [Garrastazu 1991]
Localisation in Bos taurus: mitochondrion [Lau 1979]
Source tissue in Bos taurus: heart [Lau 1979]; kidney [Lau 1979]; liver [Garrastazu 1991]; mammary gland [Garrastazu 1991]
Subunits in Bos taurus: x * 74000, biotin-containing, + x * 58000, SDS-PAGE [Lau 1979]; x * 64000 + x * 77000, SDS-PAGE under reducing conditions [Garrastazu 1991]
Molecular weight in Bos taurus: 58000 Da (x * 74000, biotin-containing, + x * 58000, SDS-PAGE) [Lau 1979]; 74000 Da (x * 74000, biotin-containing, + x * 58000, SDS-PAGE) [Lau 1979]; 64000 Da (x * 64000 + x * 77000, SDS-PAGE under reducing conditions) [Garrastazu 1991]; 77000 Da (x * 64000 + x * 77000, SDS-PAGE under reducing conditions) [Garrastazu 1991]; 450000 Da (gel filtration) [Garrastazu 1991]
pH optimum in Bos taurus: 7.5-8.5 [Garrastazu 1991]
Temperature optimum in Bos taurus: 30-40 °C [Garrastazu 1991]
pH stability in Bos taurus: 6-8.7 (15 min, stable between 6-8, strong denaturation above pH 8.7, liver enzyme) [Garrastazu 1991]; 8-9.5 (maximal stability, mammary gland enzyme) [Garrastazu 1991]
Thermal stability in Bos taurus: 40 °C (maximal stability) [Garrastazu 1991]; 37 °C (15 min, stable) [Garrastazu 1991]

Protein in Ruegeria pomeroyi: pccA (Q5LUF3) [Huang 2010]
Substrates and products in Ruegeria pomeroyi: acetyl-CoA + CO2 -> ? (the enzyme has a preference for propionyl-CoA over acetyl-CoA as the substrate) [Huang 2010]; ATP + acetyl-CoA + HCO3- -> ADP + phosphate + malonyl-CoA (the enzyme has a preference for propanoyl-CoA over acetyl-CoA as the substrate) [Huang 2010]; ATP + propanoyl-CoA + HCO3- -> ADP + phosphate + (S)-methylmalonyl-CoA (the enzyme has a preference for propanoyl-CoA over acetyl-CoA as the substrate) [Huang 2010]; propionyl-CoA + CO2 -> (S)-methylmalonyl-CoA (the enzyme has a preference for propionyl-CoA over acetyl-CoA as the substrate) [Huang 2010]
Cofactors in Ruegeria pomeroyi: ATP [Huang 2010]; biotin [Huang 2010]
Function in Ruegeria pomeroyi: metabolism (PCC is essential for the catabolism of the amino acids L-Thr, L-Val, L-Ile and L-Met, cholesterol and fatty acids with an odd number of carbon atoms) [Huang 2010]
Localisation in Ruegeria pomeroyi: mitochondrion [Huang 2010]
Variants in Ruegeria pomeroyi: D440I (the mutation does not change the substrate preference of the enzyme) [Huang 2010]; G668R (the mutation in the biotin carboxyl carrier protein domain abolishes biotinylation) [Huang 2010]; R165Q (the mutation disturbs the recognition of the adenine base of CoA) [Huang 2010]; R165W (the mutation disturbs the recognition of the adenine base of CoA) [Huang 2010]; R399Q (the mutation leads to a large loss in activity) [Huang 2010]
Subunits in Ruegeria pomeroyi: heterododecamer (alpha6beta6-heterododecamer, the alpha-subunit contains the biotin carboxylase and biotin carboxyl carrier protein domains, whereas the beta-subunit supplies the carboxyltransferase activity) [Huang 2010]; heterododecamer (the alpha-subunit contains the biotin carboxylase and biotin carboxyl carrier protein domains, whereas the beta-subunit supplies the carboxyltransferase activity) [Huang 2010]
Molecular weight in Ruegeria pomeroyi: 750000 Da [Huang 2010]; 750000 Da (gel filtration) [Huang 2010]
Crystal structure in Ruegeria pomeroyi: a PCC chimaera, containing the alpha-subunit of Ruegeria pomeroyi PCC and the beta-subunit of Roseobacter denitrificans PCC is crystallized by the microbatch method under paraffin oil, using 0.1 M HEPES (pH 8.0), 22% (w/v) PEG3350, 0.2 M NaCl and 16% (v/v) glycerol. Crystals of Ruegeria pomeroyi PCC are obtained at 20°C by the microbatch method under paraffin oil, using 0.2 M succinic acid (pH 6.5), 22% (w/v) benzamidine and 22% (w/v) PEG3000 [Huang 2010]; microbatch method under oil method [Huang 2010]
Cloning in Ruegeria pomeroyi: expressed in Escherichia coli [Huang 2010]
Purification in Ruegeria pomeroyi: nickel affinity column chromatography and gel filtration [Huang 2010]
Names used in Ruegeria pomeroyi: PCC [Huang 2010]; propionyl-coenzyme A carboxylase [Huang 2010]

Protein in Mycolicibacterium smegmatis: studied in [Haase 1984, Haase 1982, Henrikson 1979]
Substrates and products in Mycolicibacterium smegmatis: ATP + propanoyl-CoA + HCO3- -> ADP + phosphate + methylmalonyl-CoA [Haase 1984, Haase 1982, Henrikson 1979]; ATP + acetyl-CoA + HCO3- -> ADP + phosphate + malonyl-CoA (no other acetyl-CoA carboxylase detected in this organism) [Henrikson 1979]
Cofactors in Mycolicibacterium smegmatis: biotin (biotin-containing enzyme) [Haase 1984, Haase 1982, Henrikson 1979]; biotin (6.2-6.3 mol of biotin per mol of enzyme) [Haase 1982]; biotin (4 mol of biotin bound per mol of enzyme) [Henrikson 1979]; biotin (3.8 mol of biotin per mol of enzyme) [Henrikson 1979]
KM in Mycolicibacterium smegmatis: 0.035 mM for propanoyl-CoA [Henrikson 1979]; 0.05 mM for acetyl-CoA [Henrikson 1979]
Specific activity in Mycolicibacterium smegmatis: 9.7 µmol/min/mg [Henrikson 1979]
Subunits in Mycolicibacterium smegmatis: dodecamer (a larger hexameric central subunit to which six biotinylated peripheral subunits are attached) [Haase 1984]; dodecamer [Haase 1982]; x * 57000 + x * 64000, SDS-PAGE of mercaptoethanol-treated enzyme [Henrikson 1979]
Molecular weight in Mycolicibacterium smegmatis: 730000 Da (analytical ultracentrifugation) [Haase 1982]; 57000 Da (x * 57000 + x * 64000, SDS-PAGE of mercaptoethanol-treated enzyme) [Henrikson 1979]; 64000 Da (x * 57000 + x * 64000, SDS-PAGE of mercaptoethanol-treated enzyme) [Henrikson 1979]; 500000 Da (PAGE, gel filtration, sucrose density gradient ultracentrifugation) [Henrikson 1979]

Protein in Rhizobium etli: studied in [Dunn 2004]
Substrates and products in Rhizobium etli: ATP + butyryl-CoA + HCO3- -> ADP + phosphate + ? [Dunn 2004]; ATP + propanoyl-CoA + HCO3- -> ADP + phosphate + (S)-methylmalonyl-CoA [Dunn 2004]
Cofactors in Rhizobium etli: biotin (dependent on) [Dunn 2004]
Metals and ions in Rhizobium etli: Cs+ (20 mM, activates, monovalent cation required) [Dunn 2004]; K+ (20 mM, activates, monovalent cation required) [Dunn 2004]
Activators (+) in Rhizobium etli: NH4+ (20 mM, activates, monovalent cation required) [Dunn 2004]
KM in Rhizobium etli: 0.064 mM for propanoyl-CoA [Dunn 2004]; 0.144 mM for butyryl-CoA [Dunn 2004]
Specific activity in Rhizobium etli: 7.27 µmol/min/mg [Dunn 2004]
Subunits in Rhizobium etli: dodecamer (alpha6beta6, 6 * 74000 + 6 * 45000, SDS-PAGE) [Dunn 2004]
Molecular weight in Rhizobium etli: 45000 Da (alpha6beta6, 6 * 74000 + 6 * 45000, SDS-PAGE) [Dunn 2004]; 74000 Da (alpha6beta6, 6 * 74000 + 6 * 45000, SDS-PAGE) [Dunn 2004]; 620000 Da (gel filtration) [Dunn 2004]

Protein in Streptomyces toxytricini: studied in [Demirev 2011]
Substrates and products in Streptomyces toxytricini: acetyl-CoA is not well converted to malonyl-CoA [Demirev 2011]; propionyl-CoA + CO2 -> (S)-methylmalonyl-CoA [Demirev 2011]
Cofactors in Streptomyces toxytricini: biotin [Demirev 2011]
Cloning in Streptomyces toxytricini: the PccB subunit is expressed in Escherichia coli BL21(DE3) cells [Demirev 2011]
Purification in Streptomyces toxytricini: Ni-NTA agarose CL-6B resin column chromatography [Demirev 2011]
Names used in Streptomyces toxytricini: AccA3-PccB complex (the AccA3-PccB complex of Streptomyces toxytricini has a PCCase activity rather than ACCase activity) [Demirev 2011]; PCCase [Demirev 2011]; PccB (beta subunit of PCCase) [Demirev 2011]; PccE (epsilon subunit of PCCase) [Demirev 2011]; Propionyl-CoA carboxylase [Demirev 2011]; propionyl-coenzyme A carboxylase [Demirev 2011]

Protein in Sus scrofa: studied in [Lau 1979, Kaziro 1961]
Substrates and products in Sus scrofa: ATP + propanoyl-CoA + HCO3- -> ADP + phosphate + methylmalonyl-CoA [Lau 1979, Kaziro 1961]; ATP + acetyl-CoA + HCO3- -> ADP + phosphate + malonyl-CoA (at 0.7% of the velocity compared to propanoyl-CoA) [Kaziro 1961]; ATP + butanoyl-CoA + HCO3- -> ADP + phosphate + ? (at 5.7% of the velocity compared to propanoyl-CoA) [Kaziro 1961]; ATP + crotonyl-CoA + HCO3- -> ADP + phosphate + ? (at 3% the velocity compared to propanoyl-CoA) [Kaziro 1961]
Cofactors in Sus scrofa: biotin (biotin-containing enzyme) [Lau 1979]; biotin (4 mol of biotin bound per mol of enzyme) [Kaziro 1961]
KM in Sus scrofa: 0.2 mM for propanoyl-CoA [Kaziro 1961]; 1.5 mM for butanoyl-CoA [Kaziro 1961]
Specific activity in Sus scrofa: 5.6 µmol/min/mg [Kaziro 1961]
Molecular weight in Sus scrofa: 690000 Da (calculation from sedimentation and diffusion data) [Kaziro 1961]

Protein in Amycolatopsis mediterranei: studied in [Gygax 1984]
Natural substrates and products in Amycolatopsis mediterranei: enzyme may play an important role in the biosynthesis of rifamycin as well as in the degradation of various amino acids [Gygax 1984]
Substrates and products in Amycolatopsis mediterranei: ATP + propanoyl-CoA + HCO3- -> ADP + phosphate + methylmalonyl-CoA [Gygax 1984]
Activators (+) in Amycolatopsis mediterranei: Ile (activates) [Gygax 1984]; Met (activates) [Gygax 1984]; Thr (activates) [Gygax 1984]; Val (activates) [Gygax 1984]
Inhibitors (-) in Amycolatopsis mediterranei: citrate [Gygax 1984]
KM in Amycolatopsis mediterranei: 0.32 mM for propanoyl-CoA (crude extract) [Gygax 1984]
Source tissue in Amycolatopsis mediterranei: mycelium [Gygax 1984]

Protein in Sulfuracidifex metallicus: DSM 6482 [Hugler 2003]; studied in [Menendez 1999]
Natural substrates and products in Sulfuracidifex metallicus: ATP + propanoyl-CoA + HCO3- -> ADP + phosphate + (S)-methylmalonyl-CoA (CO2 fixation during autotrophic growth, 3 -hydroxypropionate cycle) [Hugler 2003]; ATP + propanoyl-CoA + HCO3- -> ADP + phosphate + (S)-methylmalonyl-CoA (CO2 fixation during autotrophic growth, enzyme of the 3-hydroxypropionate cycle) [Menendez 1999]
Substrates and products in Sulfuracidifex metallicus: ATP + acetyl-CoA + HCO3- -> ADP + phosphate + malonyl-CoA (EC 6.4.1.2 activity) [Hugler 2003]; ATP + propanoyl-CoA + HCO3- -> ADP + phosphate + (S)-methylmalonyl-CoA [Hugler 2003, Menendez 1999]
Cofactors in Sulfuracidifex metallicus: biotin (bound to enzyme) [Hugler 2003, Menendez 1999]
Metals and ions in Sulfuracidifex metallicus: Mg2+ (required) [Menendez 1999]
Names used in Sulfuracidifex metallicus: acetyl-CoA/propionyl-CoA carboxylase (enzyme acts equally well on both substrates) [Hugler 2003]

Protein in Mycolicibacterium phlei: studied in [Erfle 1973]
Substrates and products in Mycolicibacterium phlei: ATP + acetyl-CoA + HCO3- -> ADP + phosphate + malonyl-CoA [Erfle 1973]; ATP + propanoyl-CoA + HCO3- -> ADP + phosphate + methylmalonyl-CoA [Erfle 1973]
Inhibitors (-) in Mycolicibacterium phlei: palmitoyl-CoA [Erfle 1973]; SO42- [Erfle 1973]
KM in Mycolicibacterium phlei: 0.1 mM for propanoyl-CoA [Erfle 1973]; 0.31 mM for acetyl-CoA [Erfle 1973]
Purification in Mycolicibacterium phlei: partial [Erfle 1973]

Protein in Chloroflexus aurantiacus: studied in [Hugler 2003, Menendez 1999]
Natural substrates and products in Chloroflexus aurantiacus: ATP + propanoyl-CoA + HCO3- -> ADP + phosphate + (S)-methylmalonyl-CoA (CO2 fixation during autotrophic growth, 3 -hydroxypropionate cycle) [Hugler 2003]; ATP + propanoyl-CoA + HCO3- -> ADP + phosphate + (S)-methylmalonyl-CoA (CO2 fixation during autotrophic growth, enzyme of the 3-hydroxypropionate cycle) [Menendez 1999]
Substrates and products in Chloroflexus aurantiacus: ATP + acetyl-CoA + HCO3- -> ADP + phosphate + malonyl-CoA (EC 6.4.1.2 activity) [Hugler 2003]; ATP + propanoyl-CoA + HCO3- -> ADP + phosphate + (S)-methylmalonyl-CoA [Hugler 2003, Menendez 1999]
Cofactors in Chloroflexus aurantiacus: biotin (bound to enzyme) [Hugler 2003, Menendez 1999]
Metals and ions in Chloroflexus aurantiacus: Mg2+ (required) [Menendez 1999]
Names used in Chloroflexus aurantiacus: acetyl-CoA/propionyl-CoA carboxylase (enzyme acts equally well on both substrates) [Hugler 2003]

Protein in Mus musculus: Pccb (Q99MN9) (cDNA of the beta subunit; studies on beta subunit) [Schrick 2001]; studied in [Hofherr 2009]
Natural substrates and products in Mus musculus: ATP + propanoyl-CoA + HCO3- -> ADP + phosphate + (S)-methylmalonyl-CoA (key enzyme in catabolic pathways for odd-chain fatty acids and branched chain amino acids) [Schrick 2001]
Substrates and products in Mus musculus: ATP + propanoyl-CoA + HCO3- -> ADP + phosphate + (S)-methylmalonyl-CoA [Schrick 2001]
Cofactors in Mus musculus: biotin (bound to enzyme) [Schrick 2001]
Variants in Mus musculus: stringent model of propionyl CoA carboxylase subunit A deficiency, where homozygous knock-out mice are born, but die within 36 hours. Injection of vectors expressing propionyl CoA carboxylase subunit A significantly increases the lifespan for both unmodified and polyethylene glycol modified vectors, but the rescue is transient [Hofherr 2009]
Subunits in Mus musculus: dodecamer (6 * alpha + 6 * beta) [Schrick 2001]
Application in Mus musculus: medicine (stringent model of propionyl CoA carboxylase subunit A deficiency, where homozygous knock-out mice are born, but die within 36 hours. Injection of vectors expressing propionyl CoA carboxylase subunit A significantly increases the lifespan for both unmodified and polyethylene glycol modified vectors, but the rescue is transient) [Hofherr 2009]

Protein in Metallosphaera sedula TH2 / ATCC 51363 / DSM 5348: studied in [Hugler 2003, Menendez 1999]
Natural substrates and products in Metallosphaera sedula TH2 / ATCC 51363 / DSM 5348: ATP + propanoyl-CoA + HCO3- -> ADP + phosphate + (S)-methylmalonyl-CoA (CO2 fixation during autotrophic growth, 3 -hydroxypropionate cycle) [Hugler 2003]; ATP + propanoyl-CoA + HCO3- -> ADP + phosphate + (S)-methylmalonyl-CoA (CO2 fixation during autotrophic growth, enzyme of the 3-hydroxypropionate cycle) [Menendez 1999]
Substrates and products in Metallosphaera sedula TH2 / ATCC 51363 / DSM 5348: ATP + acetyl-CoA + HCO3- -> ADP + phosphate + malonyl-CoA (EC 6.4.1.2 activity) [Hugler 2003]; ATP + propanoyl-CoA + HCO3- -> ADP + phosphate + (S)-methylmalonyl-CoA [Hugler 2003, Menendez 1999]; GTP + propanoyl-CoA + HCO3- -> GDP + phosphate + (S)-methylmalonyl-CoA (10% of the activity with ATP) [Hugler 2003]; UTP + propanoyl-CoA + HCO3- -> UDP + phosphate + (S)-methylmalonyl-CoA (40% of the activity with ATP) [Hugler 2003]

References:
[Gygax 1984] Gygax, D.; Stalder, R.; Nuesch, J. Propionyl-CoA carboxylase in Nocardia mediterranei (1984), FEMS Microbiol. Lett., 23, 211-216.
[Haase 1984] Haase, F.C.; Beegen, H.; Allen, S.H.G. Propionyl-coenzyme A carboxylase of Mycobacterium smegmatis (1984), Eur. J. Biochem., 140, 147-151.
[Haase 1982] Haase, F.C.; Henrikson, K.P.; Treble, D.H.; Allen, S.H.G. The subunit structure and function of the propionyl coenzyme A carboxylase of Mycobacterium smegmatis (1982), J. Biol. Chem., 257, 11994-11999.
[Henrikson 1979] Henrikson, K.P.; Allen, S.H.G. Purification and subunit structure of propionyl coenzyme A carboxylase of Mycobacterium smegmatis (1979), J. Biol. Chem., 254, 5888-5891.
[Lau 1979] Lau, E.P.; Cochran, B.C.; Munson, L.; Fall, R.R. Bovine kidney 3-methylcrotonyl-CoA and propionyl-CoA carboxylase: each enzyme contains nonidentical subunits (1979), Proc. Natl. Acad. Sci. USA, 76, 214-218.
[Erfle 1973] Erfle, J.D. Acetyl-CoA and propionyl-CoA carboxylation by Mycobacterium phlei. Partial purification and some properties of the enzyme (1973), Biochim. Biophys. Acta, 316, 143-155.
[Kaziro 1961] Kaziro, Y.; Ochoa, S.; Warner, R.C.; Chen, J.Y. Metabolism of propionic acid in animal tissues. VIII. Crystalline propionyl carboxylase (1961), J. Biol. Chem., 236, 1917-1923.
[Kimura 1997] Kimura, Y.; Sato, R.; Mimura, K.; Sato, M. Propionyl coenzyme A carboxylase is required for development of Myxococcus xanthus (1997), J. Bacteriol., 179, 7098-7102.
[Garrastazu 1991] Garrastazu, C.; Iniesta, M.P.; Aranguez, M.I.; Amil, M.R. Comparative analysis of propionyl-CoA carboxylase from liver and mammary gland of mid-lactation cow (1991), Comp. Biochem. Physiol. B, 99, 613-617.
[Ishii 1997] Ishii, M.; Miyake, T.; Satoh, T.; Sugiyama, H.; Oshima, Y.; Kodama, T.; Igarashi, Y. Autotrophic carbon dioxide fixation in Acidianus brierleyi (1997), Arch. Microbiol., 166, 368-371.
[Kimura 1998] Kimura, Y.; Kojyo, T.; Kimura, I.; Sato, M. Propionyl-CoA carboxylase of Myxococcus xanthus: catalytic properties and function in developing cells (1998), Arch. Microbiol., 170, 179-184.
[Hugler 2003] Hugler, M.; Krieger, R.S.; Jahn, M.; Fuchs, G. Characterization of acetyl-CoA/propionyl-CoA carboxylase in Metallosphaera sedula. Carboxylating enzyme in the 3-hydroxypropionate cycle for autotrophic carbon fixation (2003), Eur. J. Biochem., 270, 736-744.
[Schrick 2001] Schrick, J.J.; Lingrel, J.B. cDNA cloning, mapping and expression of the mouse propionyl CoA carboxylase beta (pccb), the gene for human type II propionic acidaemia (2001), Gene, 264, 147-152.
[Menendez 1999] Menendez, C.; Bauer, Z.; Huber, H.; Gad'on, N.; Stetter, K.O.; Fuchs, G. Presence of acetyl coenzyme A (CoA) carboxylase and propionyl-CoA carboxylase in autotrophic Crenarchaeota and indication for operation of a 3-hydroxypropionate cycle in autotrophic carbon fixation (1999), J. Bacteriol., 181, 1088-1098.
[Dunn 2004] Dunn, M.F.; Araiza, G.; Mora, J. Biochemical characterization of a Rhizobium etli monovalent cation-stimulated acyl-coenzyme A carboxylase with a high substrate specificity constant for propionyl-coenzyme A (2004), Microbiology, 150, 399-406.
[Hofherr 2009] Hofherr, S.; Senac, J.S.; Chen, C.Y.; Palmer, D.; Ng, P.; Barry, M.A. Short-term rescue of neonatal lethality in a mouse model of propionic acidemia by gene therapy (2009), Hum. Gene Ther., 20, 169-180.
[Demirev 2011] Demirev, A.V.; Khanal, A.; Hanh, N.P.; Nam, K.T.; Nam, D.H. Biochemical characteristization of propionyl-coenzyme A carboxylase complex of Streptomyces toxytricini (2011), J. Microbiol., 49, 407-412.
[Huang 2010] Huang, C.; Sadre-Bazzaz, K.; Shen, Y.; Deng, B.; Zhou, Z.; Tong, L. Crystal structure of the alpha6beta6 holoenzyme of propionyl-coenzyme A carboxylase (2010), Nature, 466, 1001-1005.
[Chuakrut 2003] Chuakrut, S.; Arai, H.; Ishii, M.; Igarashi, Y. Characterization of a bifunctional archaeal acyl coenzyme A carboxylase (2003), J. Bacteriol., 185, 938-947.
[Peng 2012] Peng, N.; Zhong, Y.; Zhang, Q.; Zheng, M.; Zhao, W.; Jiang, H.; Yang, C.; Guo, X.; Zhao, G. Characterization of acetyl-CoA and propionyl-CoA carboxylases encoded by Leptospira interrogans serovar Lai: an initial biochemical study for leptospiral gluconeogenesis via anaplerotic CO(2) assimilation (2012), Acta Biochim. Biophys. Sin., 44, 692-702.